Organism: Homo sapiens
Category: Metabolic

Compounds and other labels in the diagram:
Amino acids; Protein

Pathway: Raphanus sativus Drug Metabolism (SMP0128499)